Folate-methylation pathway for ciliogenesis during embryogenesis
Folate-dependent methylation of septins governs ciliogenesis during neural tube closure. Manami Toriyama, et al. FASEB J. 2017 Aug;31(8):3622-3635. PMC5503710, F8

Folate-methylation pathway for ciliogenesis during embryogenesis. Folate signaling contributes to methylation of septin2, which regulates formation of the septin2-6-7 complex and ciliogenesis.

Automatic matches of the figure's words to Homo sapiens gene names (unchecked): TUBE1, SLC19A1
